KLHL13: pathway-derived functional interactions
Reactome functional interaction network. Organism: Homo sapiens.

KLHL13 is acted on by [catalysis] COPS2, COPS3, COPS4, COPS5, COPS6, COPS7A, COPS7B, COPS8, GPS1.
KLHL13 is functionally linked, without direction, to [same complex, shared input] AURKB, BIRC5, CAND1, CCDC22, CDCA8, COMMD1, INCENP, NEDD8, UBE2M.
KLHL13 is functionally linked, without direction, to [same complex] CUL3, KLHL9, RBX1.
KLHL13 is functionally linked, without direction, to [shared input] PSMA3.